Transport, Golgi Apparatus in Plasmodium knowlesi strain H
Subsystem of iAM_Pk459, a genome-scale metabolic model of Plasmodium knowlesi strain H. It holds 3 reactions.
The model file names no subsystems; reactions are grouped by the subsystem or pathway that their identifiers have in BiGG, VMH, KEGG or MetaCyc, so a group may be only a fragment of its pathway.

1. H2O transport, Golgi apparatus
   H2O [cytosol] <-> H2O [golgi apparatus]

2. Proton transport, Golgi
   H+ [golgi apparatus] <-> H+ [cytosol]

3. Choline phosphate intracellular transport
   Choline phosphate [cytosol] <-> Choline phosphate [golgi apparatus]